2,5-hexanedione
Rattus norvegicus, Comparative Toxicogenomics Database, MeSH C011269

2,5-hexanedione results in increased expression of mRNA:
- Mir10b, Mir1188, Mir1224, Mir125a, Mir1298, Mir193, Mir196a1, Mir196a2, Mir208a, Mir21, Mir212, Mir22, Mir223, Mir224, Mir27b, Mir291a, Mir300, Mir30a, Mir32, Mir320a, Mir326, Mir33, Mir330, Mir339, Mir345, Mir3573, Mir362, Mir376a, Mir382, Mir412, Mir423, Mir471, Mir483, Mir487b, Mir488, Mir493, Mir540, Mir542, Mir547, Mir582, Mir665, Mir667, Mir668, Mir675, Mir702, Mir7-2, Mir743a, Mir770, Mir873, Mir877, Mir935, Mirlet7b, Mirlet7i (PMID 31760062)
- Abi2, Bcl2l14, Bfar, Ccdc171, Ccdc191, Cdin1, Cep112, Cfap221, Ctxn1, Dcn, Dennd1a, Dnaaf11, Dnajb4, Erc1, Fcer1g, Gas2, Ift81, Kiaa0930, Kiaa1328, Kif6, Lrrc69, Lyz2, Mfap3l, Mtm1, Nupr2, Phospho1, Pim1, Pou2f1, Ptgds, Ralgapa2, Rtkn2, S100z, Sclt1, Sil1, Slc10a7, Sltm, Sod3, Sppl3, Strbp, Styxl1, Tax1bp1, Tbc1d5, Tcp10b, Tmem192, Tpi1, Ubn2, Zfp407 (PMID 22952946)
- Egfr, Gadd45a, Hspa1b, Il1b (PMID 16141653)
- Casp1, Nlrp3, Pycard (PMID 32860822)
- Bax, Faslg (PMID 22337490)
- Nos2, Tnf (PMID 32522579)
- Clu (PMID 27466211)
- Macrod1 (PMID 22382377)

2,5-hexanedione results in decreased expression of mRNA:
- Mir1193, Mir125a, Mir130b, Mir134, Mir155, Mir183, Mir193a, Mir194-2, MIR199A-2, Mir199a2, Mir200c, Mir201, Mir202, Mir206, Mir20a, Mir21, Mir27a, Mir294, Mir323, Mir331, Mir344-1, Mir3556a, Mir3558, Mir3560, Mir3580, Mir3593, Mir370, Mir375, Mir376c, Mir433, Mir450a1, Mir463, Mir465, Mir497, Mir503, Mir539, Mir541, Mir543, Mir551b, Mir652, Mir653, Mir672, Mir742, Mir743b, Mir760, Mir878, Mir883, Mirlet7f-1 (PMID 31760062)
- Alox15b, Clu, Hdgfl1, Lyz2, Sh2d4a, Stmn1, Uqcrc2 (PMID 22952946)
- Gstp1, Igfbp3, Itgb1 (PMID 16141653)
- Arg1, Mrc1 (PMID 32522579)
- Bcl2, Xiap (PMID 22337490)

2,5-hexanedione results in decreased expression of protein:
- Ahsg, Apoa4, Gapdh, Gsto1, HBA1, Hbb-b1, Hbbl1, Ivd, Ndufv2, Pdia3, Pdxp, Pebp1, Psma3, Psma5, Serpina3l, Sh3gl1, Sod1, Spr, Tagln, Urod, Vcp, Ywhab (PMID 15928459)
- Dpysl2, Fasn, Gfap, Gsn, Gstm5, Ina, Napa, Ndufa10, Nefh, Nefl, Nefm, Nsf, Pdlim3, Prkcsh, Pygb, Pygm, Septin8, Sptan1, Zfp169 (PMID 19033394)
- Bdnf, Gsk3b, Map1b (PMID 31760062)
- Kit (PMID 17725299)
- Map1a (PMID 20554699)
- Mbp (PMID 32522579)

2,5-hexanedione results in increased expression of protein:
- Ass1, Cat, Ces1d, Lmna, Nsfl1c, Pdia3, Pdlim1, Phgdh, Pkm, Thop1 (PMID 15928459)
- Aco2, Ckmt1, Gfap, Glud1, Mdh1, Ndufa10, Pgam1, Tpi1, Uba1 (PMID 19033394)
- Aif1, Il1b, Itgam, Nlrp3 (PMID 32522579)
- Bax, Bcl2, Casp3 (PMID 17492505)
- Loxl1 (PMID 22382377)
- Map3k1 (PMID 31760062)
- Pycard (PMID 32860822)

2,5-hexanedione affects the expression of mRNA:
- Angptl4, Ghsr, Ier3 (PMID 20616210)

2,5-hexanedione results in decreased expression of protein modified form:
- Map1b, Map2, Mapt (PMID 20554699)

2,5-hexanedione affects the expression of protein:
- Atp5f1a, Hspa2 (PMID 15928459)

2,5-hexanedione results in increased cleavage of protein:
- Casp1, Gsdmd (PMID 32522579)

Interactions in context:
- Glyburide inhibits the reaction [2,5-hexanedione results in increased expression of AIF1 protein] (PMID 32522579, 32860822)
- Glyburide inhibits the reaction [2,5-hexanedione results in decreased expression of ARG1 mRNA] (PMID 32522579, 32860822)
- Glyburide inhibits the reaction [2,5-hexanedione results in increased cleavage of CASP1 protein] (PMID 32522579, 32860822)
- [carbendazim co-treated with 2,5-hexanedione] results in decreased expression of CLCA2 mRNA (PMID 22382377)
- [carbendazim co-treated with 2,5-hexanedione] results in decreased expression of DPP7 mRNA (PMID 22382377)
- Glyburide inhibits the reaction [2,5-hexanedione results in increased cleavage of GSDMD protein] (PMID 32522579, 32860822)
- Glyburide inhibits the reaction [2,5-hexanedione results in increased expression of IL1B protein] (PMID 32522579, 32860822)
- Glyburide inhibits the reaction [2,5-hexanedione results in increased expression of ITGAM protein] (PMID 32522579, 32860822)
- Resveratrol inhibits the reaction [2,5-hexanedione results in decreased expression of KIT protein] (PMID 17725299)
- 2,5-hexanedione promotes the reaction [carbendazim results in increased expression of LOXL1 protein] (PMID 22382377)
- [carbendazim co-treated with 2,5-hexanedione] results in decreased expression of LOXL1 mRNA (PMID 22382377)
- [carbendazim co-treated with 2,5-hexanedione] results in decreased expression of MACROD1 mRNA (PMID 22382377)
- Glyburide inhibits the reaction [2,5-hexanedione results in decreased expression of MBP protein] (PMID 32522579, 32860822)
- Glyburide inhibits the reaction [2,5-hexanedione results in decreased expression of MRC1 mRNA] (PMID 32522579, 32860822)
- Glyburide inhibits the reaction [2,5-hexanedione results in decreased expression of NEFL protein] (PMID 32522579, 32860822)
- Glyburide inhibits the reaction [2,5-hexanedione results in increased expression of NLRP3 protein] (PMID 32522579, 32860822)
- Glyburide inhibits the reaction [2,5-hexanedione results in increased expression of NOS2 mRNA] (PMID 32522579, 32860822)
- 2,5-hexanedione results in decreased expression of and affects the localization of RELA protein (PMID 22337490)
- [carbendazim co-treated with 2,5-hexanedione] affects the expression of SHANK3 mRNA (PMID 22382377)
- Glyburide inhibits the reaction [2,5-hexanedione results in increased expression of TNF mRNA] (PMID 32522579, 32860822)

Effects on cell and tissue processes:
- 2,5-hexanedione affects axon development, in Sciatic Nerve (PMID 32860822)
- Glyburide inhibits the reaction [2,5-hexanedione affects axon development], in Sciatic Nerve (PMID 32860822)
- 2,5-hexanedione results in decreased cytoplasmic sequestering of NF-kappaB, in Granulosa Cells, Cells, Cultured (PMID 22337490)
- [2,5-hexanedione results in decreased cytoplasmic sequestering of NF-kappaB] which affects the localization of RELA protein, in Granulosa Cells, Cells, Cultured (PMID 22337490)
- 2,5-hexanedione affects glutathione metabolic process, in Spinal Cord (PMID 32522579)
- 2,5-hexanedione affects glutathione metabolic process, in Sciatic Nerve (PMID 32860822)
- [2,5-hexanedione affects glutathione metabolic process] which results in decreased abundance of Glutathione, in Spinal Cord (PMID 32522579)
- [2,5-hexanedione affects glutathione metabolic process] which results in decreased abundance of Glutathione, in Sciatic Nerve (PMID 32860822)
- Glyburide inhibits the reaction [[2,5-hexanedione affects glutathione metabolic process] which results in decreased abundance of Glutathione], in Spinal Cord (PMID 32522579)
- Glyburide inhibits the reaction [[2,5-hexanedione affects glutathione metabolic process] which results in decreased abundance of Glutathione], in Sciatic Nerve (PMID 32860822)
- 2,5-hexanedione affects lipid catabolic process, in Spinal Cord (PMID 32522579)
- 2,5-hexanedione affects lipid catabolic process, in Sciatic Nerve (PMID 32860822)
- [2,5-hexanedione affects lipid catabolic process] which results in increased abundance of Malondialdehyde, in Spinal Cord (PMID 32522579)
- [2,5-hexanedione affects lipid catabolic process] which results in increased abundance of Malondialdehyde, in Sciatic Nerve (PMID 32860822)
- Glyburide inhibits the reaction [[2,5-hexanedione affects lipid catabolic process] which results in increased abundance of Malondialdehyde], in Spinal Cord (PMID 32522579)
- Glyburide inhibits the reaction [[2,5-hexanedione affects lipid catabolic process] which results in increased abundance of Malondialdehyde], in Sciatic Nerve (PMID 32860822)
- 2,5-hexanedione affects locomotion, in Hindlimb (PMID 32522579)
- Glyburide inhibits the reaction [2,5-hexanedione affects locomotion], in Hindlimb (PMID 32522579)
- 2,5-hexanedione results in increased macrophage migration, in Sciatic Nerve (PMID 32860822)
- Glyburide inhibits the reaction [2,5-hexanedione results in increased macrophage migration], in Sciatic Nerve (PMID 32860822)
- 2,5-hexanedione results in increased microglial cell activation, in Spinal Cord (PMID 32522579)
- Glyburide inhibits the reaction [2,5-hexanedione results in increased microglial cell activation], in Spinal Cord (PMID 32522579)
- 2,5-hexanedione affects motor behavior, in Hindlimb (PMID 32522579)
- Glyburide inhibits the reaction [2,5-hexanedione affects motor behavior], in Hindlimb (PMID 32522579)
- 2,5-hexanedione results in increased negative regulation of granulosa cell proliferation, in Granulosa Cells, Cells, Cultured (PMID 22337490)
- 2,5-hexanedione results in increased positive regulation of granulosa cell apoptotic process, in Granulosa Cells, Cells, Cultured (PMID 22337490)
- 2,5-hexanedione affects spermatid development, in Testis (PMID 27466211)
- 2,5-hexanedione results in decreased spermatogenesis, in Seminiferous Tubules (PMID 15141104)
- carbendazim promotes the reaction [2,5-hexanedione results in decreased spermatogenesis], in Seminiferous Tubules (PMID 15141104)
- 2,5-hexanedione affects walking behavior, in Extremities (PMID 31760062)
- 2,5-hexanedione affects walking behavior (PMID 32860822)
- Glyburide inhibits the reaction [2,5-hexanedione affects walking behavior] (PMID 32860822)
